AIP (AHR interacting HSP90 co-chaperone)
Homo sapiens, OmniPath curated transcription factor targets

Targets, with the resources that list them (6):
- AHR (aryl hydrocarbon receptor): CollecTRI, TRRUST; PMID 11469723
- ESR1 (estrogen receptor 1): CollecTRI, SIGNOR; PMID 21984905
- GREB1 (growth regulating estrogen receptor binding 1): CollecTRI, SIGNOR, TRRUST; PMID 21984905
- NFKB2 (nuclear factor kappa B subunit 2): CollecTRI, TRRUST; PMID 21984905
- RSF1 (remodeling and spacing factor 1): CollecTRI, TRRUST; PMID 21984905
- TFF1 (trefoil factor 1): CollecTRI, SIGNOR, TRRUST; PMID 21984905
